Reaction: UDPgalactose + GalNAc-alpha1-O-phenyl <-> UDP + beta-D-Galactosyl-1,3-N-acetyl-alpha-D-galactosamine-O-phenyl (SABIO-RK)

Rattus norvegicus: glycoprotein-N-acetylgalactosamine 3-beta-galactosyltransferase (EC 2.4.1.122), C1galt1 (Q9JJ05). Source: Purification, characterization, and subunit structure of rat core 1 Beta1,3-galactosyltransferase (PMID 11673471).
  UDPgalactose + GalNAc-alpha1-O-phenyl => beta-D-Galactosyl-1,3-N-acetyl-alpha-D-galactosamine-O-phenyl + UDP; tissue liver; rate law Michaelis-Menten; pH 6.8, 37 °C; concentration(UDPgalactose) 0.0004 M, Km(GalNAc-alpha1-O-phenyl) 0.00076 M, concentration(GalNAc-alpha1-O-phenyl) 0.001 M, Vmax 5.722e-05 mol s^-1 g^-1
  UDPgalactose + GalNAc-alpha1-O-phenyl => beta-D-Galactosyl-1,3-N-acetyl-alpha-D-galactosamine-O-phenyl + UDP; tissue liver; rate law Michaelis-Menten; pH 6.8, 37 °C; Km(UDPgalactose) 0.00063 M, concentration(GalNAc-alpha1-O-phenyl) 0.001 M, Vmax 5.722e-05 mol s^-1 g^-1, concentration(UDPgalactose) 0 to 0.0025 M
  GalNAc-alpha1-O-phenyl + UDPgalactose => UDP + beta-D-Galactosyl-1,3-N-acetyl-alpha-D-galactosamine-O-phenyl; tissue liver; concentration(UDPgalactose) 0.0004 M, concentration(GalNAc-alpha1-O-phenyl) 0.001 M, concentration(UDP) 0 to 0.007 M, IC50(UDP) 0.0014 M